Curated chemical-gene interactions, Comparative Toxicogenomics Database (part 10 of 19)
Organism: Rattus norvegicus

- [the compound Chloride results in increased abundance of the compound] which results in decreased expression of RRAGD mRNA (PMID 39012411)
- [the compound Chloride results in increased abundance of the compound] which results in increased expression of RRM2B mRNA (PMID 39012411)
- [the compound Chloride results in increased abundance of the compound] which results in decreased expression of RSAD2 mRNA (PMID 39012411)
- [the compound Chloride results in increased abundance of the compound] which results in decreased expression of RSF1 mRNA (PMID 39012411)
- [the compound Chloride results in increased abundance of the compound] which results in increased expression of RSRP1 mRNA (PMID 39012411)
- [the compound Chloride results in increased abundance of the compound] which results in increased expression of RTN2 mRNA (PMID 39012411)
- [the compound Chloride results in increased abundance of the compound] which results in increased expression of RUNDC3A mRNA (PMID 39012411)
- [the compound Chloride results in increased abundance of the compound] which results in decreased expression of RUNX2 mRNA (PMID 30933759)
- [the compound Chloride results in increased abundance of the compound] which results in increased expression of RYR1 mRNA (PMID 37244046)
- [the compound Chloride results in increased abundance of the compound] which results in increased expression of RYR1 protein (PMID 37244046)
- Calcium Carbonate promotes the reaction [Cholecalciferol inhibits the reaction [[the compound Chloride results in increased abundance of the compound] which results in increased expression of RYR1 mRNA]] (PMID 37244046)
- Calcium Carbonate promotes the reaction [Cholecalciferol inhibits the reaction [[the compound Chloride results in increased abundance of the compound] which results in increased expression of RYR1 protein]] (PMID 37244046)
- Cholecalciferol inhibits the reaction [[the compound Chloride results in increased abundance of the compound] which results in increased expression of RYR1 mRNA] (PMID 37244046)
- Cholecalciferol inhibits the reaction [[the compound Chloride results in increased abundance of the compound] which results in increased expression of RYR1 protein] (PMID 37244046)
- [the compound Chloride results in increased abundance of the compound] which results in decreased expression of S100A1 mRNA (PMID 37244046)
- [the compound Chloride results in increased abundance of the compound] which results in decreased expression of S100A1 protein (PMID 37244046)
- Calcium Carbonate promotes the reaction [Cholecalciferol inhibits the reaction [[the compound Chloride results in increased abundance of the compound] which results in decreased expression of S100A1 mRNA]] (PMID 37244046)
- Calcium Carbonate promotes the reaction [Cholecalciferol inhibits the reaction [[the compound Chloride results in increased abundance of the compound] which results in decreased expression of S100A1 protein]] (PMID 37244046)
- Cholecalciferol inhibits the reaction [[the compound Chloride results in increased abundance of the compound] which results in decreased expression of S100A1 mRNA] (PMID 37244046)
- Cholecalciferol inhibits the reaction [[the compound Chloride results in increased abundance of the compound] which results in decreased expression of S100A1 protein] (PMID 37244046)
- [the compound Chloride results in increased abundance of the compound] which results in increased expression of S100B mRNA (PMID 37244046)
- [the compound Chloride results in increased abundance of the compound] which results in increased expression of S100B protein (PMID 37244046)
- Calcium Carbonate inhibits the reaction [[the compound Chloride results in increased abundance of the compound] which results in increased expression of S100B mRNA] (PMID 37244046)
- Calcium Carbonate inhibits the reaction [[the compound Chloride results in increased abundance of the compound] which results in increased expression of S100B protein] (PMID 37244046)
- Calcium Carbonate promotes the reaction [Cholecalciferol inhibits the reaction [[the compound Chloride results in increased abundance of the compound] which results in increased expression of S100B mRNA]] (PMID 37244046)
- Calcium Carbonate promotes the reaction [Cholecalciferol inhibits the reaction [[the compound Chloride results in increased abundance of the compound] which results in increased expression of S100B protein]] (PMID 37244046)
- Cholecalciferol inhibits the reaction [[the compound Chloride results in increased abundance of the compound] which results in increased expression of S100B mRNA] (PMID 37244046)
- Cholecalciferol inhibits the reaction [[the compound Chloride results in increased abundance of the compound] which results in increased expression of S100B protein] (PMID 37244046)
- [the compound Chloride results in increased abundance of the compound] which results in decreased expression of S100PBP mRNA (PMID 39012411)
- [the compound Chloride results in increased abundance of the compound] which results in decreased expression of S1PR2 mRNA (PMID 39012411)
- [the compound Chloride results in increased abundance of the compound] which results in decreased expression of SBPL mRNA (PMID 39012411)
- the compound promotes the reaction [Palmitic Acid results in increased expression of SCD protein] (PMID 39142430)
- [the compound Chloride results in increased abundance of the compound] which results in decreased expression of SCD2 mRNA (PMID 39012411)
- [the compound Chloride results in increased abundance of the compound] which results in increased expression of SCN3A mRNA (PMID 39012411)
- [the compound Chloride results in increased abundance of the compound] which results in decreased expression of SCRN1 mRNA (PMID 39012411)
- the compound inhibits the reaction [Potassium Chloride results in increased secretion of SCT protein] (PMID 15963647, 16888165)
- [the compound Chloride results in increased abundance of the compound] which results in increased expression of SDCBP mRNA (PMID 39012411)
- [the compound Chloride results in increased abundance of the compound] which results in increased expression of SDE2 mRNA (PMID 39012411)
- the compound results in decreased activity of [SDHA protein binds to SDHB protein binds to SDHC protein binds to SDHD protein] (PMID 6093290)
- [the compound Chloride results in increased abundance of the compound] which results in decreased expression of SDR16C5 mRNA (PMID 39012411)
- [the compound Chloride results in increased abundance of the compound] which results in decreased expression of SEC24D mRNA (PMID 39012411)
- [the compound Chloride results in increased abundance of the compound] which results in increased expression of SEMA4G mRNA (PMID 39012411)
- [the compound Chloride results in increased abundance of the compound] which results in decreased expression of SERF2 mRNA (PMID 39012411)
- [the compound Chloride results in increased abundance of the compound] which results in decreased expression of SERINC2 mRNA (PMID 39012411)
- [the compound Chloride results in increased abundance of the compound] which results in increased expression of SERPINB1A mRNA (PMID 39012411)
- [the compound Chloride results in increased abundance of the compound] which results in increased expression of SERPIND1 mRNA (PMID 39012411)
- Pectins inhibits the reaction [the compound results in increased expression of SHBG protein] (PMID 23193971)
- [the compound Chloride results in increased abundance of the compound] which results in decreased expression of SHC4 mRNA (PMID 39012411)
- [the compound Chloride results in increased abundance of the compound] which results in increased expression of SHH mRNA (PMID 39012411)
- [the compound Chloride results in increased abundance of the compound] which results in decreased expression of SHISA4 mRNA (PMID 39012411)
- [the compound Chloride results in increased abundance of the compound] which results in decreased expression of SIGLEC10 mRNA (PMID 39012411)
- agomelatine inhibits the reaction [[the compound Chloride results in increased abundance of the compound] which results in decreased expression of SIRT1 mRNA] (PMID 37819390)
- agomelatine inhibits the reaction [[the compound Chloride results in increased abundance of the compound] which results in decreased expression of SIRT1 protein] (PMID 36356678)
- bergenin inhibits the reaction [the compound results in decreased expression of SIRT1 protein] (PMID 37949422)
- [cadmium acetate results in increased abundance of the compound] which results in decreased expression of SIRT1 protein (PMID 33404196)
- [the compound Chloride results in increased abundance of the compound] which results in decreased expression of SIRT1 mRNA (PMID 34558789, 37819390)
- [the compound Chloride results in increased abundance of the compound] which results in decreased expression of SIRT1 protein (PMID 36356678, 36527706)
- diallyl disulfide inhibits the reaction [the compound results in decreased expression of SIRT1 protein] (PMID 39536426)
- puerarin inhibits the reaction [[cadmium acetate results in increased abundance of the compound] which results in decreased expression of SIRT1 protein] (PMID 33404196)
- SRT1720 inhibits the reaction [[the compound Chloride results in increased abundance of the compound] which results in decreased expression of SIRT1 protein] (PMID 36527706)
- [the compound Chloride results in increased abundance of the compound] which results in decreased expression of SIRT3 protein (PMID 38841432)
- Curcumin inhibits the reaction [[the compound Chloride results in increased abundance of the compound] which results in decreased expression of SIRT3 protein] (PMID 38841432)
- [the compound Chloride results in increased abundance of the compound] which results in increased expression of SLAMF9 mRNA (PMID 39012411)
- [the compound Chloride results in increased abundance of the compound] which results in increased expression of SLC10A1 mRNA (PMID 39012411)
- [the compound Chloride results in increased abundance of the compound] which results in increased expression of SLC11A2 mRNA (PMID 31390532)
- [the compound Chloride results in increased abundance of the compound] which results in increased expression of SLC11A2 protein (PMID 31390532)
- Chlorogenic Acid inhibits the reaction [[the compound Chloride results in increased abundance of the compound] which results in increased expression of SLC11A2 mRNA] (PMID 31390532)
- Chlorogenic Acid inhibits the reaction [[the compound Chloride results in increased abundance of the compound] which results in increased expression of SLC11A2 protein] (PMID 31390532)
- [the compound Chloride results in increased abundance of the compound] which results in decreased expression of SLC12A2 mRNA (PMID 39012411)
- [the compound Chloride results in increased abundance of the compound] which results in increased expression of SLC15A1 mRNA (PMID 39012411)
- [the compound Chloride results in increased abundance of the compound] which results in increased expression of SLC16A10 mRNA (PMID 39012411)
- [the compound Chloride results in increased abundance of the compound] which results in increased expression of SLC17A1 mRNA (PMID 39012411)
- [the compound Chloride results in increased abundance of the compound] which results in decreased expression of SLC17A6 mRNA (PMID 39012411)
- [the compound Chloride results in increased abundance of the compound] which results in decreased expression of SLC25A33 mRNA (PMID 39012411)
- [the compound Chloride results in increased abundance of the compound] which results in decreased expression of SLC25A4 mRNA (PMID 39012411)
- [the compound Chloride results in increased abundance of the compound] which results in increased expression of SLC26A1 mRNA (PMID 39012411)
- [the compound Chloride results in increased abundance of the compound] which results in decreased expression of SLC27A4 mRNA (PMID 39012411)
- [cadmium acetate results in increased abundance of the compound] which results in decreased expression of SLC2A1 protein (PMID 33404196)
- puerarin inhibits the reaction [[cadmium acetate results in increased abundance of the compound] which results in decreased expression of SLC2A1 protein] (PMID 33404196)
- [the compound Chloride results in increased abundance of the compound] which results in decreased expression of SLC2A13 mRNA (PMID 39012411)
- [the compound Chloride results in increased abundance of the compound] which results in increased expression of SLC2A2 mRNA (PMID 39012411)
- myricetin inhibits the reaction [[Streptozocin co-treated with the compound] results in decreased expression of SLC2A2 protein] (PMID 24923654)
- [Streptozocin co-treated with the compound] results in decreased expression of SLC2A2 protein (PMID 24923654)
- [the compound Chloride results in increased abundance of the compound] which results in increased expression of SLC30A1 mRNA (PMID 39012411)
- [the compound Chloride results in increased abundance of the compound] which results in increased expression of SLC30A2 mRNA (PMID 39012411)
- [the compound Chloride results in increased abundance of the compound] which results in increased expression of SLC34A1 mRNA (PMID 39012411)
- [the compound Chloride results in increased abundance of the compound] which results in decreased expression of SLC35C1 mRNA (PMID 39012411)
- [the compound Chloride results in increased abundance of the compound] which results in decreased expression of SLC37A1 mRNA (PMID 39012411)
- [the compound Chloride results in increased abundance of the compound] which results in decreased expression of SLC38A1 mRNA (PMID 39012411)
- [the compound Chloride results in increased abundance of the compound] which results in increased expression of SLC39A10 mRNA (PMID 39012411)
- the compound inhibits the reaction [SLC39A10 protein results in increased uptake of Zinc] (PMID 16804107)
- [the compound Chloride results in increased abundance of the compound] which results in decreased expression of SLC39A14 mRNA (PMID 39012411)
- [the compound Chloride results in increased abundance of the compound] which results in decreased expression of SLC39A8 mRNA (PMID 39012411)
- SLC39A8 protein results in increased import of the compound (PMID 22898811)
- [the compound Chloride results in increased abundance of the compound] which results in increased expression of SLC4A8 mRNA (PMID 39012411)
- [the compound binds to SLC5A1 protein] which affects the folding of SLC5A1 protein (PMID 15829715)
- the compound inhibits the reaction [SLC5A1 results in increased uptake of methylglucoside] (PMID 15829715)
- [the compound Chloride results in increased abundance of the compound] which results in increased expression of SLC6A13 mRNA (PMID 39012411)
- [the compound Chloride results in increased abundance of the compound] which results in increased expression of SLC7A11 mRNA (PMID 39012411)
- [the compound Chloride results in increased abundance of the compound] which results in decreased expression of SLC9A9 mRNA (PMID 39012411)
- [the compound Chloride results in increased abundance of the compound] which results in increased expression of SLCO1A1 mRNA (PMID 39012411)
- [the compound Chloride results in increased abundance of the compound] which results in increased expression of SLCO1A2 mRNA (PMID 39012411)
- [the compound Chloride results in increased abundance of the compound] which results in increased expression of SLCO1A5 mRNA (PMID 39012411)
- [the compound Chloride results in increased abundance of the compound] which results in decreased expression of SLCO3A1 mRNA (PMID 39012411)
- [the compound Chloride results in increased abundance of the compound] which results in decreased expression of SLF2 mRNA (PMID 39012411)
- [the compound Chloride results in increased abundance of the compound] which results in increased expression of SLIT3 mRNA (PMID 39012411)
- [the compound Chloride results in increased abundance of the compound] which results in increased expression of SLITRK6 mRNA (PMID 39012411)
- [the compound Chloride results in increased abundance of the compound] which results in increased expression of SMAP2 mRNA (PMID 39012411)
- [the compound Chloride results in increased abundance of the compound] which results in decreased expression of SMO mRNA (PMID 39012411)
- [the compound Chloride results in increased abundance of the compound] which results in increased expression of SMPD3 mRNA (PMID 39012411)
- [the compound Chloride results in increased abundance of the compound] which results in increased expression of SNAI1 mRNA (PMID 39012411)
- Acetylcysteine inhibits the reaction [the compound results in increased expression of SNCA mRNA] (PMID 34816377)
- [the compound Chloride results in increased abundance of the compound] which results in decreased expression of SNCG mRNA (PMID 39012411)
- [the compound Chloride results in increased abundance of the compound] which results in decreased expression of SNX17 mRNA (PMID 39012411)
- [the compound Chloride results in increased abundance of the compound] which results in decreased expression of SNX33 mRNA (PMID 39012411)
- [the compound Chloride results in increased abundance of the compound] which results in decreased expression of SOAT1 mRNA (PMID 39012411)
- Acetylcysteine inhibits the reaction [the compound results in decreased expression of SOD1 mRNA] (PMID 34816377)
- [the compound Chloride results in increased abundance of the compound] which results in decreased expression of SOD1 mRNA (PMID 26935153)
- [the compound co-treated with Hydrogen Peroxide] results in increased expression of SOD1 mRNA (PMID 23578882)
- Grape Seed Extract inhibits the reaction [[the compound Chloride results in increased abundance of the compound] which results in decreased expression of SOD1 mRNA] (PMID 26935153)
- Lithium inhibits the reaction [the compound results in decreased expression of SOD1 protein] (PMID 20455018)
- Vitamin E inhibits the reaction [the compound results in increased activity of SOD1 protein] (PMID 14535831)
- [the compound Chloride results in increased abundance of the compound] which results in increased activity of SOD2 protein (PMID 36527706)
- puerarin inhibits the reaction [[the compound Chloride results in increased abundance of the compound] which results in increased activity of SOD2 protein] (PMID 36527706)
- SRT1720 inhibits the reaction [[the compound Chloride results in increased abundance of the compound] which results in increased activity of SOD2 protein] (PMID 36527706)
- [the compound Chloride results in increased abundance of the compound] which results in decreased expression of SOX4 mRNA (PMID 39012411)
- [the compound Chloride results in increased abundance of the compound] which results in increased expression of SOX6 mRNA (PMID 39012411)
- [the compound Chloride results in increased abundance of the compound] which results in decreased expression of SP1 mRNA (PMID 35384129)
- [the compound Chloride results in increased abundance of the compound] which results in decreased expression of SP1 protein (PMID 35384129)
- [Sodium Selenite results in increased abundance of Selenium] inhibits the reaction [[the compound Chloride results in increased abundance of the compound] which results in decreased expression of SP1 mRNA] (PMID 35384129)
- [Sodium Selenite results in increased abundance of Selenium] inhibits the reaction [[the compound Chloride results in increased abundance of the compound] which results in decreased expression of SP1 protein] (PMID 35384129)
- [the compound Chloride results in increased abundance of the compound] which results in decreased expression of SP7 mRNA (PMID 30933759)
- [the compound Chloride results in increased abundance of the compound] which results in decreased expression of SPACA4 mRNA (PMID 39012411)
- [the compound Chloride results in increased abundance of the compound] which results in increased expression of SPAG16 mRNA (PMID 39012411)
- [the compound Chloride results in increased abundance of the compound] which results in decreased expression of SPATA6 mRNA (PMID 39012411)
- [the compound Chloride results in increased abundance of the compound] which results in increased expression of SPDEF mRNA (PMID 39012411)
- [the compound Chloride results in increased abundance of the compound] which results in increased expression of SPDYA mRNA (PMID 39012411)
- [the compound Chloride results in increased abundance of the compound] which results in decreased expression of SPEF1 mRNA (PMID 39012411)
- [the compound Chloride results in increased abundance of the compound] which results in increased expression of SPEG mRNA (PMID 39012411)
- [the compound Chloride results in increased abundance of the compound] which results in increased expression of SPETEX2B mRNA (PMID 39012411)
- [the compound Chloride results in increased abundance of the compound] which results in increased expression of SPETEX2D mRNA (PMID 39012411)
- [the compound Chloride results in increased abundance of the compound] which results in increased expression of SPETEX2F mRNA (PMID 39012411)
- [the compound Chloride results in increased abundance of the compound] which results in decreased expression of SPP1 mRNA (PMID 30933759)
- [the compound Chloride results in increased abundance of the compound] which results in increased expression of SPRR1A mRNA (PMID 39012411)
- [the compound Chloride results in increased abundance of the compound] which results in decreased expression of SPRY4 mRNA (PMID 39012411)
- [the compound Chloride results in increased abundance of the compound] which results in decreased expression of SPSB2 mRNA (PMID 39012411)
- [the compound Chloride results in increased abundance of the compound] which results in increased expression of SPTA1 mRNA (PMID 39012411)
- bafilomycin A inhibits the reaction [the compound results in decreased expression of SQSTM1 protein] (PMID 27658547)
- brusatol inhibits the reaction [[the compound Chloride results in increased abundance of the compound] which results in increased expression of SQSTM1 protein] (PMID 34695510)
- [the compound Chloride results in increased abundance of the compound] which results in increased expression of SQSTM1 protein (PMID 30933759, 34695510)
- Chloroquine inhibits the reaction [the compound results in decreased expression of SQSTM1 protein] (PMID 27658547, 32693121)
- Quercetin inhibits the reaction [the compound results in increased expression of SQSTM1 protein] (PMID 32347499)
- Sitagliptin Phosphate inhibits the reaction [the compound results in increased expression of SQSTM1 protein] (PMID 33453244)
- [the compound Chloride results in increased abundance of the compound] which results in increased expression of SRD5A2 mRNA (PMID 39012411)
- myricetin inhibits the reaction [[Streptozocin co-treated with the compound] results in increased expression of SREBF1 protein] (PMID 25240712)
- [Streptozocin co-treated with the compound] results in increased expression of SREBF1 protein (PMID 25240712)
- myricetin inhibits the reaction [[Streptozocin co-treated with the compound] results in increased expression of SREBF2 protein] (PMID 25240712)
- [Streptozocin co-treated with the compound] results in increased expression of SREBF2 protein (PMID 25240712)
- [the compound Chloride results in increased abundance of the compound] which results in decreased expression of SSFA2 mRNA (PMID 39012411)
- [the compound Chloride results in increased abundance of the compound] which results in increased expression of STAB2 mRNA (PMID 39012411)
- Ascorbic Acid inhibits the reaction [the compound results in decreased expression of STAR mRNA] (PMID 15055539)
- [the compound Chloride results in increased abundance of the compound] which affects the expression of STAR mRNA (PMID 31654709, 32497815)
- [the compound Chloride results in increased abundance of the compound] which affects the expression of STAR protein (PMID 31654709)
- [the compound Chloride results in increased abundance of the compound] which results in decreased expression of STAR mRNA (PMID 26935153, 29527696, 32781062)
- [the compound Chloride results in increased abundance of the compound] which results in decreased expression of STAR protein (PMID 32497815)
- Caffeine inhibits the reaction [the compound results in decreased expression of STAR mRNA] (PMID 33372294)
- Grape Seed Extract inhibits the reaction [[the compound Chloride results in increased abundance of the compound] which results in decreased expression of STAR mRNA] (PMID 26935153)
- royal jelly inhibits the reaction [[the compound Chloride results in increased abundance of the compound] which results in decreased expression of STAR mRNA] (PMID 29527696)
- [Selenium co-treated with retinol acetate co-treated with Ascorbic Acid co-treated with alpha-Tocopherol] inhibits the reaction [the compound results in decreased expression of STAR mRNA] (PMID 33372294)
- Vitamin E inhibits the reaction [the compound results in decreased expression of STAR mRNA] (PMID 15055539)
- wogonin inhibits the reaction [[the compound Chloride results in increased abundance of the compound] which results in decreased expression of STAR mRNA] (PMID 32781062)
- diallyl disulfide inhibits the reaction [the compound results in increased phosphorylation of STAT3 protein] (PMID 39536426)
- [the compound Chloride results in increased abundance of the compound] which results in decreased expression of STAU2 mRNA (PMID 39012411)
- [the compound Chloride results in increased abundance of the compound] which results in decreased expression of STBD1 mRNA (PMID 39012411)
- [the compound Chloride results in increased abundance of the compound] which results in decreased expression of STC2 mRNA (PMID 39012411)
- [the compound Chloride results in increased abundance of the compound] which results in decreased expression of STEAP2 mRNA (PMID 39012411)
- [the compound Chloride results in increased abundance of the compound] which results in increased expression of STFA3 mRNA (PMID 39012411)
- [the compound Chloride results in increased abundance of the compound] which results in increased expression of STIP1 mRNA (PMID 39012411)
- [the compound Chloride results in increased abundance of the compound] which results in increased expression of STMN4 mRNA (PMID 39012411)
- [the compound Chloride results in increased abundance of the compound] which results in decreased expression of STRN mRNA (PMID 39012411)
- [the compound Chloride results in increased abundance of the compound] which results in increased expression of STS mRNA (PMID 39012411)
- [the compound Chloride results in increased abundance of the compound] which results in decreased expression of STX11 mRNA (PMID 39012411)
- [the compound Chloride results in increased abundance of the compound] which results in decreased expression of STX3 mRNA (PMID 39012411)
- [the compound Chloride results in increased abundance of the compound] which results in decreased expression of STX6 mRNA (PMID 39012411)
- [the compound Chloride results in increased abundance of the compound] which results in increased expression of SULT1B1 mRNA (PMID 39012411)
- [the compound Chloride results in increased abundance of the compound] which results in increased expression of SULT1C2 mRNA (PMID 39012411)
- [the compound Chloride results in increased abundance of the compound] which results in increased expression of SULT1C3 mRNA (PMID 39012411)
- [the compound Chloride results in increased abundance of the compound] which results in increased expression of SULT2A1 mRNA (PMID 39012411)
- [the compound Chloride results in increased abundance of the compound] which results in increased expression of SUSD2 mRNA (PMID 39012411)
- [the compound Chloride results in increased abundance of the compound] which results in increased expression of SYNE1 mRNA (PMID 39012411)
- [the compound Chloride results in increased abundance of the compound] which results in increased expression of SYNGR3 mRNA (PMID 39012411)
- [the compound Chloride results in increased abundance of the compound] which results in increased expression of TAAR7H mRNA (PMID 39012411)
- [the compound Chloride results in increased abundance of the compound] which results in increased expression of TAAR8B mRNA (PMID 39012411)
- [the compound Chloride results in increased abundance of the compound] which results in increased expression of TAC1 mRNA (PMID 39012411)
- [the compound Chloride results in increased abundance of the compound] which results in increased expression of TAC4 mRNA (PMID 39012411)
- [the compound Chloride results in increased abundance of the compound] which results in decreased expression of TACC3 mRNA (PMID 39012411)
- [the compound Chloride results in increased abundance of the compound] which results in increased expression of TAF12 mRNA (PMID 39012411)
- [the compound Chloride results in increased abundance of the compound] which results in increased expression of TAF7L mRNA (PMID 39012411)
- [the compound Chloride results in increased abundance of the compound] which results in decreased expression of TAGLN mRNA (PMID 39012411)
- [the compound Chloride results in increased abundance of the compound] which results in increased expression of TARDBP mRNA (PMID 39012411)

Compound: Cadmium (MeSH D002104)
